Type: complex
Organism: Homo sapiens

Curated causal relations that act on it:
1. CBFA2T3 (Transcriptional corepressor CBFA2T3) is a component of [this complex].
  Evidence (PMID 20116376; Homo sapiens, HEK-293 cell): Previously we reported that a classical C2H2 zinc finger DNA binding protein ZNF652 functionally interacts with CBFA2T3 to repress transcription of genes containing ZNF652 consensus DNA binding sequence within the promoters of these target genes. Here we show that ZNF651 is a ZNF652 paralogue that shares a common DNA binding sequence with ZNF652 and represses target gene expression through the formation of a CBFA2T3-ZNF651 corepressor complex.
2. ZBTB47 (Zinc finger and BTB domain-containing protein 47) is a component of [this complex].
  Evidence (PMID 20116376; Homo sapiens, HEK-293 cell): Previously we reported that a classical C2H2 zinc finger DNA binding protein ZNF652 functionally interacts with CBFA2T3 to repress transcription of genes containing ZNF652 consensus DNA binding sequence within the promoters of these target genes. Here we show that ZNF651 is a ZNF652 paralogue that shares a common DNA binding sequence with ZNF652 and represses target gene expression through the formation of a CBFA2T3-ZNF651 corepressor complex.

Regulated entity: CBFA2T3/ZNF651
Identifier: SIGNOR-C197
Members: CBFA2T3, ZBTB47